Organism: Homo sapiens

Ligands in cell-cell communication lists:
1. C1QB (Complement C1q subcomponent subunit B): listed by CellTalkDB, LIANA consensus; PMID 31744753
2. VTN (Vitronectin): listed by ConnectomeDB2025; PMID 8900153

Receptor: C1QBP
Protein name: Complement component 1 Q subcomponent-binding protein, mitochondrial